Ortholog: perforin 1
KEGG ortholog K07818
Symbol: PRF1

Pathways:
- Apoptosis (map04210)
- Natural killer cell mediated cytotoxicity (map04650)
- Type I diabetes mellitus (map04940)
- Autoimmune thyroid disease (map05320)
- Allograft rejection (map05330)
- Graft-versus-host disease (map05332)
- Viral myocarditis (map05416)

Diseases:
- Familial hemophagocytic lymphohistiocytosis (H00109)
- Aplastic anemia (H01132)
- Non-Hodgkin lymphoma (H02418)

Genes in model organisms:
- Homo sapiens (human): PRF1
- Mus musculus (house mouse): Prf1
- Rattus norvegicus (rat): Prf1
- Danio rerio (zebrafish): prf1.1, prf1.7, prf1.2, prf1.8, prf1.5, prf1.3, prf1.9, prf1.6

References:
- Praper T et al. Human perforin employs different avenues to damage membranes. J Biol Chem 286:2946-55 (2011) doi:10.1074/jbc.M110.169417
